L-valine biosynthesis in Escherichia coli O139:H28 (strain E24377A / ETEC)

Class: Amino-acid biosynthesis

Sub-pathway: L-valine from pyruvate
Step 2 of 4: Ketol-acid reductoisomerase (NADP(+)), gene ilvC (EcE24377A_4285), UniProt A7ZTX6, EC 1.1.1.86
  (2R)-2,3-dihydroxy-3-methylbutanoate + NADP(+) = (2S)-2-acetolactate + NADPH + H(+) [RHEA:22068]
  (2R,3R)-2,3-dihydroxy-3-methylpentanoate + NADP(+) = (S)-2-ethyl-2-hydroxy-3-oxobutanoate + NADPH + H(+) [RHEA:13493]
  Cofactors: Mg(2+)
  Function: Involved in the biosynthesis of branched-chain amino acids (BCAA). Catalyzes an alkyl-migration followed by a ketol-acid reduction of (S)-2-acetolactate (S2AL) to yield (R)-2,3-dihydroxy-isovalerate. In the isomerase reaction, S2AL is rearranged via a Mg-dependent methyl migration to produce 3-hydroxy-3-methyl-2-ketobutyrate (HMKB). In the reductase reaction, this 2-ketoacid undergoes a metal-dependent reduction by NADPH to yield (R)-2,3-dihydroxy-isovalerate.
  Evidence for the pathway: by sequence model
Step 3 of 4: Dihydroxy-acid dehydratase, gene ilvD (EcE24377A_4282), UniProt A7ZTX3, EC 4.2.1.9
  (2R)-2,3-dihydroxy-3-methylbutanoate => 3-methyl-2-oxobutanoate + H2O [RHEA:24809]
  (2R,3R)-2,3-dihydroxy-3-methylpentanoate => (S)-3-methyl-2-oxopentanoate + H2O [RHEA:27694]
  Cofactors: [2Fe-2S] cluster, Mg(2+)
  Function: Functions in the biosynthesis of branched-chain amino acids. Catalyzes the dehydration of (2R,3R)-2,3-dihydroxy-3-methylpentanoate (2,3-dihydroxy-3-methylvalerate) into 2-oxo-3-methylpentanoate (2-oxo-3-methylvalerate) and of (2R)-2,3-dihydroxy-3-methylbutanoate (2,3-dihydroxyisovalerate) into 2-oxo-3-methylbutanoate (2-oxoisovalerate), the penultimate precursor to L-isoleucine and L-valine, respectively.
  Evidence for the pathway: by sequence model
